Organism: Homo sapiens
Source: OmniPath curated transcription factor targets

Targets, with the resources that list them (12):
- A2M (alpha-2-macroglobulin): CollecTRI, DoRothEA, TRRUST; PMID 10455131
- CDKN2A (cyclin dependent kinase inhibitor 2A): CollecTRI, DoRothEA, HTRI, HTRIdb; PMID 19340300
- FGA (fibrinogen alpha chain): CollecTRI, DoRothEA, TRRUST; PMID 10455131
- FN1 (fibronectin 1): CollecTRI, DoRothEA, ExTRI, ORegAnno; PMID 21361876, 25609232
- GSK3B (glycogen synthase kinase 3 beta): CollecTRI, DoRothEA, TRRUST; PMID 16973241
- NFE2 (nuclear factor, erythroid 2): CollecTRI, DoRothEA, HTRI, HTRIdb; PMID 16648487
- PAX6 (paired box 6): CollecTRI, DoRothEA, ExTRI, PAZAR, TRRUST; PMID 11574690
- SPP1 (secreted phosphoprotein 1): CollecTRI, DoRothEA, GEREDB, TRRUST; PMID 20404171, 21703197
- SRY (sex determining region Y): CollecTRI, DoRothEA, ExTRI, TRRUST; PMID 19902333
- TF (transferrin): CollecTRI, DoRothEA, DoRothEA-A, ExTRI, HTRI, HTRIdb, NTNU.Curated, SIGNOR, TRRUST; PMID 20796026
- TYMS (thymidylate synthetase): CollecTRI, DoRothEA, ExTRI, GEREDB, GOA, NTNU.Curated, TRRUST; PMID 10970859, 12089154, 16973241, 19622726
- WT1 (WT1 transcription factor): CollecTRI, DoRothEA, TRRUST; PMID 10455131

Transcription factor: TFCP2 (transcription factor CP2)
